Organism: Homo sapiens
Source: CollecTRI2
Regulator class: candidate transcription cofactor
Content: signed links from curated resources and from text mining of abstracts (ExTRI2); counts in brackets are statements of an increase or a decrease

Activated targets (7):
- CDH1 (cadherin 1): ExTRI2; PMID 31734628
- CTSK (cathepsin K): ExTRI2; PMID 28802000
- CXCL8 (C-X-C motif chemokine ligand 8): ExTRI2; PMID 30873542
- FOS (Fos proto-oncogene, AP-1 transcription factor subunit): ExTRI2; PMID 28802000
- HIF1A (hypoxia inducible factor 1 subunit alpha): ExTRI2; PMID 27697531
- MAPK8 (mitogen-activated protein kinase 8): ExTRI2; PMID 33896822
- VEGFA (vascular endothelial growth factor A): ExTRI2; PMID 30873542

Repressed targets (20):
- AR (androgen receptor): ExTRI2 (0 up, 5 down); PMID 18703514, 24694733
- CDKN1B (cyclin dependent kinase inhibitor 1B): ExTRI2; PMID 20610632
- SERPINE1 (serpin family E member 1): ExTRI2; PMID 20129061
- CASP9 (caspase 9): ExTRI2; PMID 34584450
- SMAD3 (SMAD family member 3): ExTRI2; PMID 34584450
- MAF (MAF bZIP transcription factor): ExTRI2 (0 up, 2 down); PMID 29467225
- KLK3 (kallikrein related peptidase 3): ExTRI2; PMID 18703514
- CDKN1A (cyclin dependent kinase inhibitor 1A): ExTRI2 (0 up, 3 down); PMID 21341270
- MYC (MYC proto-oncogene, bHLH transcription factor): ExTRI2 (1 up, 2 down); PMID 21341270, 20129061, 30890370
- IRS1 (insulin receptor substrate 1): ExTRI2 (0 up, 2 down); PMID 23615405
- PTEN (phosphatase and tensin homolog): ExTRI2; PMID 25352949
- FTH1 (ferritin heavy chain 1): ExTRI2; PMID 23615405
- CASP3 (caspase 3): ExTRI2; PMID 34584450
- JUNB (JunB proto-oncogene, AP-1 transcription factor subunit): ExTRI2; PMID 20129061
- BCL2 (BCL2 apoptosis regulator): ExTRI2; PMID 34584450
- PHLPP1 (PH domain and leucine rich repeat protein phosphatase 1): ExTRI2 (0 up, 2 down); PMID 34638419
- BAX (BCL2 associated X, apoptosis regulator): ExTRI2; PMID 34584450
- HNF4A (hepatocyte nuclear factor 4 alpha): ExTRI2; PMID 30890370
- AXIN2 (axin 2): ExTRI2 (0 up, 2 down); PMID 30890370
- AKT1 (AKT serine/threonine kinase 1): ExTRI2 (2 up, 2 down); PMID 34189738, 34638419, 34584450

Targets with no sign in the literature, given a negative sign by the database's default rules (3):
- NEDD4 (NEDD4 E3 ubiquitin protein ligase): ExTRI2; PMID 33484199
- BECN1 (beclin 1): ExTRI2; PMID 27163528
- TGFBR1 (transforming growth factor beta receptor 1): ExTRI2; PMID 24933703

Regulator: PMEPA1 (prostate transmembrane protein, androgen induced 1)
